# Polycomb repressive complex 2.2, EZH2-RBBP7 variant
Organism: Homo sapiens
Complex Portal accession: CPX-2213
Also called: ESC/E(Z) complex; PRC2.2 complex
Assembly: Heterohexamer

Histone-lysine N-methyltransferase which trimethylates Lys-10 (H3K9me3) and Lys-28 on histone H3 (H3K27me3) leading to transcriptional silencing of genes critical for development and stem cell differentiation. Also mediates mono and dimethylation of H3K27. PRC2 is preferably targeted to CpG islands in cells. PRC2.2 preferentially mediates de novo repression of active genes.

Properties: The core of PRC2 is organized into an upper catalytic lobe comprised of EZH1/2, EED, and the C-terminus of SUZ12, and a lower regulatory lobe containing RBBP4/7 and the N-terminus of SUZ12. This core structure is conformationally flexible, AEBP2 acts to stabilize the upper catalytic lobe with respect to the lower regulatory lobe.

Gene Ontology: negative regulation of transcription by RNA polymerase II (GO:0000122); nucleus (GO:0005634); heterochromatin formation (GO:0031507); ESC/E(Z) complex (GO:0035098); histone methyltransferase activity (H3-K27 specific) (GO:0046976)

Components:
EED (Polycomb protein EED, UniProt O75530), 1 copy
SUZ12 (Polycomb protein SUZ12, UniProt Q15022), 1 copy
EZH2 (Histone-lysine N-methyltransferase EZH2, UniProt Q15910), 1 copy
RBBP7 (Histone-binding protein RBBP7, UniProt Q16576), 1 copy
AEBP2 (Zinc finger protein AEBP2, UniProt Q6ZN18), 1 copy
JARID2 (Protein Jumonji, UniProt Q92833), 1 copy

EC: 2.1.1.356
Rhea reactions: RHEA:60292
PDB structures: 5H15, 5H17, 5H19, 5H24, 5H25, 5LS6, 5WG6, 6LO2, 6U4Y, 7QJU, 5GSA, 5H14
Evidence: biological system reconstruction evidence based on paralogy evidence used in manual assertion (ECO:0005546)
References: PMID 29348366, PMID 33514705, PMID 34680880